GAPDHP75 (Homo sapiens): relations recorded in Comparative Toxicogenomics Database

GAPDHP75 is affected by S-(1,2-dichlorovinyl)-L-cysteine [PMID 35811015]; lipopolysaccharide [PMID 35811015].